NUP98 (Homo sapiens): relations recorded in Comparative Toxicogenomics Database
This database curates links between chemicals and genes. Its gene-to-gene pairs are inferred by rule, often only because both genes are linked to the same chemical, so the cited papers may not show a direct effect.

NUP98 has its expression controlled by AGT; INS [PMID 28628672].
NUP98 has its state changed by AQP7 [PMID 11972053, 32406909]; AQP9 [PMID 11972053, 19341753, 32406909]; AS3MT [PMID 28537708, 32406909]; CTSL [PMID 23968587, 32406909]; GSTO1 [PMID 16930657, 32406909]; OGA; PNP [PMID 12928150, 19248796, 32406909]; SLCO1B1 [PMID 16479312, 32406909].
NUP98 is affected by (-)-epigallocatechin 3-gallate [PMID 22079256]; 2,2',4,4'-Tetrabromodiphenyl ether [PMID 19095052]; 2,4,6-tribromophenol [PMID 31675489]; 2,4-dibromophenyl 2,4,6-tribromophenyl ether [PMID 31675489]; 3,3',5,5'-tetrabromobisphenol A [PMID 31675489]; 3-isobutyl-1-methyl-7H-xanthine [PMID 28628672]; 4,4'-sulfonyldiphenol [PMID 31945527]; FR900359 [PMID 37730182]; N(alpha)-methyl-L-tryptophan [PMID 31054353]; Zinc deficiency [PMID 18593933]; acrolein [PMID 32845096]; aflatoxin B1 [PMID 30157460]; arsenite(3-) [PMID 32406909]; benzo[a]pyrene [PMID 27901495]; benzo[a]pyrene diol epoxide I [PMID 19150397]; benzo[e]pyrene [PMID 30157460]; bisphenol A [PMID 22576693, 31675489, 37567409]; bisphenol F [PMID 28628672]; cadmium dichloride [PMID 21457566]; caffeine [PMID 35688186]; cobalt dichloride [PMID 19376846]; coumarin [PMID 35688186]; curcumin [PMID 17198877]; decabromodiphenyl ether [PMID 31675489]; deguelin [PMID 17490514].
NUP98 is affected by dexamethasone [PMID 28628672]; disodium selenite [PMID 18175754]; doxorubicin [PMID 29803840]; enzyme inhibitor [PMID 23301498]; formaldehyde [PMID 23649840]; indometacin [PMID 28628672]; ivermectin [PMID 32959892]; lead(0) [PMID 28903495]; methapyrilene [PMID 30157460]; nickel atom [PMID 24768652, 25583101]; nickel sulfate [PMID 18651567]; ozone [PMID 32845096]; paracetamol [PMID 22230336]; potassium chromate [PMID 22079256]; ribonucleotide; sodium arsenite [PMID 33939924]; valproic acid [PMID 23179753, 24383497, 25979313]; valsartan [PMID 19225232]; zoledronic acid [PMID 24714768].
NUP98 is in a complex with CAPRIN1; G3BP1.